# 2 Obligate heteromer
Organism: Homo sapiens
Source: Lambert2018, binding mode

Members (49):
ASCL3, ATF5, BATF2, BHLHA9, BMAL2, DDIT3, DMRTB1, DR1, DRAP1, HAND1, HIF1A, HIF3A, LYL1, MLXIP, MXD1, MXD3, MXD4, MXI1, MYC, MYCL, NCOA1, NCOA2, NCOA3, NFE2L1, NFE2L2, NFE2L3, NFE4, NFYA, NFYB, NFYC, NPAS1, NPAS3, NPAS4, NR0B1, NR1H2, NR1H3, POU2AF1, RELB, SIM1, SIM2, SMAD1, SMAD9, SOHLH1, TAL1, TAL2, TBPL1, TFDP1, TFDP2, TFDP3